Automatic matches of the figure's words to Homo sapiens gene names (unchecked): CD4, GC, PRL, PRLR, FAS, TNF

Caption: Apoptotic signaling pathways triggered in CD4+CD8+ double positive (DP) thymocytes during T. cruzi infection in mice. Apoptosis can be initiated via two different routes including extrinsic and intrinsic pathways, which converge in a caspase activation cascade. The most relevant physiological way involved in T. cruzi-induced apoptosis of developing CD4+CD8+ DP thymocytes is linked to the systemic rise of glucocorticoid (GC) levels secondary to the host's stress response to the infection. This process is synergized by an increase in intrathymic production of GC by thymic epithelial cells (TECs), conjointly with an increased availability of induced-11 b-hydroxysteroid dehydrogenase(11β-HSD)-1. As proved, GC-driven apoptosis is greatly prevented by adrenalectomy or by the blockade of GC receptor (GR) with RU486. In addition, GC can stimulate the intrinsic pathway either genomically or non-genomically, a process that involves proteins of the Bcl-2 family. Pro-apoptotic and anti-apoptotic proteins of the Bcl-2 family are up-and down-regulated respectively, leading to the release of cytochrome c, which then forms the apoptosome together with pro-caspase 9 and Apaf-1, leading to the activation of caspase 9. This enzyme then activates caspase 3. During T. cruzi infection, cytochrome c is enhanced, and caspase 9 is activated in CD4+CD8+ DP thymocytes. As shown, inhibition of caspase 9 weakens CD4+CD8+ thymocyte death. In parallel, increased systemic and intrathymic GC production leads to a diminution of GR expression, probably as a negative regulatory loop tending to control unnecessary harmful effects upon the gland. Moreover, T. cruzi infection induces the synthesis of prolactin (PRL) by TECs, while GC improved the expression of the PRL receptor (PRLR) in TECs. Increased PRLR signaling then counterbalances GC-induced effects, preventing caspase 3 activation. Extrinsic signals can be initiated by cell death ligands (FasL and TNF-α) and involve caspase 8, but these routes seem to be non-relevant (NR) during T. cruzi infection, since atrophy takes also place in TNFR1+2 double knock-out mice or Fas knock-out animals. Similar results were observed in perforin knock-out animals. Since caspase 8 is also active, a possible alternative route for its activation may involve cathepsin B, but this route deserves confirmation. Yet, it is clear that caspase 8 inhibition reduces thymocyte death during T. cruzi infection. Thymocyte apoptosis can also be triggered by trans-sialidase (TS), a T. cruzi derived enzyme, and this effect is partially blocked by anti-TS antibodies against. Trans-sialidase transfers sialic acid residues between the parasite and thymocytes, and probably acts through CD43. The subsequent steps leading to apoptosis are unknown. Other pathways described, as caused by intracellular and extracellular Gal-3, seems to influence the intrinsic apoptotic pathway.
Paper: The Thymus in Chagas Disease: Molecular Interactions Involved in Abnormal T-Cell Migration and Differentiation. Ana Rosa Pérez, et al. Front Immunol. 2020;11:1838. PMC7492291, Figure 1
Pathway figure: Apoptotic signaling pathways triggered in CD4+CD8+ double positive (DP) thymocytes during T
